Putrescine transport system permease protein potI (potI, b0857, UniProt P0AFL1)

Organism: Escherichia coli K-12 MG1655
Location: Cell inner membrane; Multi-pass membrane protein
General function: Involved in transporter activity
Specific function: Required for the activity of the bacterial periplasmic transport system of putrescine

Metabolites
Adenosine triphosphate; ADP; Hydrogen ion; Phosphate; Putrescine; Water

Gene Ontology
Component: cell part; membrane
Function: transporter activity
Process: establishment of localization; transport

References
PMID 9278503, PMID 15919996, PMID 16738553, PMID 8905232, PMID 8416922